# Antler velvet (Non-JPS)
KEGG drug D11951
Also called: Deer velvet

Properties:
* Source: Cervus nippon Temminck Cervus elaphus Cervus canadensis

Efficacy:
* Analeptic, Analgesic

Classification:
* Classification of Japanese OTC drugs > Nourishing tonics and health supplements > 46 Crude drugs
* Risk category of Japanese OTC drugs > Third-class OTC drugs > Crude drugs > Deer velvet
* Crude drugs > Animals > Mammals
* Drugs listed in the Japanese Pharmacopoeia > Crude drugs (non-JPS)

Comment:
* Cervidae Cervus nippon and Manchurian wapiti velvet

Cross-references:
* PubChem: 497620364
